Organism: Leptospira borgpetersenii serovar Hardjo-bovis (strain JB197)

Sub-pathway: (R)-pantoate from 3-methyl-2-oxobutanoate
Step 1 of 2: 3-methyl-2-oxobutanoate hydroxymethyltransferase, gene panB (LBJ_0347), UniProt Q04VK1, EC 2.1.2.11
  (6R)-5,10-methylene-5,6,7,8-tetrahydrofolate + 3-methyl-2-oxobutanoate + H2O = 2-dehydropantoate + (6S)-5,6,7,8-tetrahydrofolate [RHEA:11824]
  Cofactors: Mg(2+)
  Location: Cytoplasm
  Function: Catalyzes the reversible reaction in which hydroxymethyl group from 5,10-methylenetetrahydrofolate is transferred onto alpha-ketoisovalerate to form ketopantoate.
  Evidence for the pathway: by sequence model

Sub-pathway: beta-alanine from L-aspartate
Step 1 of 1: Aspartate 1-decarboxylase, gene panD (LBJ_1234), UniProt Q04TD7, EC 4.1.1.11
  L-aspartate + H(+) = beta-alanine + CO2 [RHEA:19497]
  Cofactors: pyruvate
  Location: Cytoplasm
  Evidence for the pathway: by sequence model

Sub-pathway: (R)-pantothenate from (R)-pantoate and beta-alanine
Step 1 of 1: Pantothenate synthetase, gene panC (LBJ_1667), UniProt Q04S98, EC 6.3.2.1
  (R)-pantoate + beta-alanine + ATP = (R)-pantothenate + AMP + diphosphate + H(+) [RHEA:10912]
  Location: Cytoplasm
  Evidence for the pathway: by sequence model

Pathway: (R)-pantothenate biosynthesis (cofactor biosynthesis) in Leptospira borgpetersenii serovar Hardjo-bovis (strain JB197).
